Kinetic measurements of one enzymatic reaction
Candida intermedia: aldehyde reductase (EC 1.1.1.21). Source: Catalytic reaction profile for NADH-dependent reduction of aromatic aldehydes by xylose reductase from Candida tenuis (PMID 12003638).
  forward direction; concentration(Enzyme) 2e-08 M, concentration(NADH) 0.0002 M, kcat/Km(4-Fluorobenzaldehyde) 143 M^-1 s^-1
Candida tenuis: aldehyde reductase (EC 1.1.1.21).
  forward direction; rate law Michaelis-Menten; recombinant; pH 7, 25 °C; kcat/Km(4-Fluorobenzaldehyde) 2050 M^-1 s^-1, concentration(unknown compound) 2e-08 M, Km(4-Fluorobenzaldehyde) 0.0091 ± 0.0009 M, kcat 18.7 ± 1.1 s^-1, concentration(NADH) 0.0002 M, concentration(4-Fluorobenzaldehyde) 0.00182 to 0.0455 M

Reaction: NADH + H+ + 4-Fluorobenzaldehyde <-> NAD+ + p-Fluorobenzyl alcohol (SABIO-RK)
MetaNetX Reaction: MNXR130039